Pyruvate fermentation to lactate in Bacillus velezensis (strain DSM 23117 / BGSC 10A6 / LMG 26770 / FZB42) (Bacillus amyloliquefaciens subsp. plantarum)

Class: Fermentation

Sub-pathway: (S)-lactate from pyruvate
Step 1 of 1: L-lactate dehydrogenase, gene ldh (RBAM_003290), UniProt A7Z152, EC 1.1.1.27
  (S)-lactate + NAD(+) = pyruvate + NADH + H(+) [RHEA:23444]
  Regulation: Allosterically activated by fructose 1,6-bisphosphate (FBP).
  Location: Cytoplasm
  Evidence for the pathway: by sequence model
